Organism: Homo sapiens
Source: PanglaoDB, cell type

Members (47):
ABCA13, ACSM2A, ACSM2B, AQP2, ATP5MK, AVPR2, CALB1, CDKN3, CLCNKB, CLDN8, CWH43, DEFB1, EGF, EMX1, FXYD2, HOXD8, JAG1, KCNJ1, KCNJ16, KL, KLHL3, KLK1, LARP1B, LHX1, NIPSNAP2, PGAM2, PVALB, Q9JHY4, RHCG, SCNN1A, SGMS2, SLC12A3, SLC16A7, SLC8A1, SOSTDC1, TFRC, TMEM213, TMEM52B, TRHDE, TRPM6, TRPM7, TSC22D2, UMOD, UROC1, VDR, WNK1, WNK4

Category: Distal tubule cells